Gluconeogenesis in Rhodopirellula baltica (strain DSM 10527 / NCIMB 13988 / SH1)

Class: Carbohydrate biosynthesis

Member: Triosephosphate isomerase, gene tpiA (RB7095), UniProt Q7UP89, EC 5.3.1.1
  D-glyceraldehyde 3-phosphate = dihydroxyacetone phosphate [RHEA:18585]
  Location: Cytoplasm
  Evidence for the pathway: by sequence model
